Reaction: S-adenosyl-L-homocysteine (MNXM1102167) + 3-O-Methylphospho-alpha-D-Man-(1->2)-alpha-D-Man-(1->2)-alpha-D-Man-(1->3)-alpha-D-Man-(1->3)-[alpha-D-Man-(1->2)-alpha-D-Man-(1->2)-alpha-D-Man-(1->3)-alpha-D-Man-(1->3)]n-alpha-D-Man-(1->3)-alpha-D-Man-(1->3)-alpha-D-GlcNAc-diphospho-ditrans,octacis-undecaprenol (MNXM819858) = S-adenosyl-L-methionine (MNXM1363767) + 3-O-Phospho-alpha-D-Man-(1->2)-alpha-D-Man-(1->2)-alpha-D-Man-(1->3)-alpha-D-Man-(1->3)-[alpha-D-Man-(1->2)-alpha-D-Man-(1->2)-alpha-D-Man-(1->3)-alpha-D-Man-(1->3)]n-alpha-D-Man-(1->3)-alpha-D-Man-(1->3)-alpha-D-GlcNAc-diphospho-ditrans,octacis-undecaprenol (MNXM819857)
Not balanced or not checked.
Compounds:
- S-adenosyl-L-homocysteine (MNXM1102167; chebi:57856), C14H20N6O5S, charge 0, SMILES NC1=NC=NC2=C1N=CN2[C@@H]1O[C@H](CSCC[C@H]([NH3+])C(=O)[O-])[C@@H](O)[C@H]1O
- 3-O-Methylphospho-alpha-D-Man-(1->2)-alpha-D-Man-(1->2)-alpha-D-Man-(1->3)-alpha-D-Man-(1->3)-[alpha-D-Man-(1->2)-alpha-D-Man-(1->2)-alpha-D-Man-(1->3)-alpha-D-Man-(1->3)]n-alpha-D-Man-(1->3)-alpha-D-Man-(1->3)-alpha-D-GlcNAc-diphospho-ditrans,octacis-undecaprenol (MNXM819858; seedM:cpd31331)
- S-adenosyl-L-methionine (MNXM1363767; chebi:59789), C15H23N6O5S, charge 1, SMILES C[S+](CC[C@H]([NH3+])C(=O)[O-])C[C@H]1O[C@@H](N2C=NC3=C2N=CN=C3N)[C@H](O)[C@@H]1O
- 3-O-Phospho-alpha-D-Man-(1->2)-alpha-D-Man-(1->2)-alpha-D-Man-(1->3)-alpha-D-Man-(1->3)-[alpha-D-Man-(1->2)-alpha-D-Man-(1->2)-alpha-D-Man-(1->3)-alpha-D-Man-(1->3)]n-alpha-D-Man-(1->3)-alpha-D-Man-(1->3)-alpha-D-GlcNAc-diphospho-ditrans,octacis-undecaprenol (MNXM819857; seedM:cpd31330)

The same reaction in each source database:
- ModelSEED: S-Adenosyl-L-methionine + 3-O-Phospho-alpha-D-Man-(1->2)-alpha-D-Man-(1->2)-alpha-D-Man-(1->3)-alpha-D-Man-(1->3)-[alpha-D-Man-(1->2)-alpha-D-Man-(1->2)-alpha-D-Man-(1->3)-alpha-D-Man-(1->3)]n-alpha-D-Man-(1->3)-alpha-D-Man-(1->3)-alpha-D-GlcNAc-diphospho-ditrans,octacis-undecaprenol = S-Adenosyl-homocysteine + 3-O-Methylphospho-alpha-D-Man-(1->2)-alpha-D-Man-(1->2)-alpha-D-Man-(1->3)-alpha-D-Man-(1->3)-[alpha-D-Man-(1->2)-alpha-D-Man-(1->2)-alpha-D-Man-(1->3)-alpha-D-Man-(1->3)]n-alpha-D-Man-(1->3)-alpha-D-Man-(1->3)-alpha-D-GlcNAc-diphospho-ditrans,octacis-undecaprenol

Names: S-adenosyl-L-methionine:3-O-phospho-alpha-D-Man-(1->2)-alpha-D-Man-(1->2)-alpha-D-Man-(1->3)-alpha-D-Man-(1->3)-[alpha-D-Man-(1->2)-alpha-D-Man-(1->2)-alpha-D-Man-(1->3)-alpha-D-Man-(1->3)]n-alpha-D-Man-(1->3)-alpha-D-Man-(1->3)-alpha-D-GlcNAc-alpha-diphospho-ditrans,octacis-undecaprenol 3-phospho-methyltransferase; 3-O-phospho-polymannosyl GlcNAc-diphospho-ditrans,octacis-undecaprenol 3-phospho-methyltransferase
EC numbers: 2.1.1.294 (3-O-phospho-polymannosyl GlcNAc-diphospho-ditrans,octacis-undecaprenol 3-phospho-methyltransferase)
Source identifiers: ModelSEED rxn40404
MetaNetX MNXR183483
